UNKNOWN (cpd28297) in ModelSEED biochemistry

Synonyms: an unknown compound

MetaCyc UNKNOWN

Formed in:
- O2 + Pterin <=> Isoxanthopterin + UNKNOWN (rxn20634, EC 1.17.3.1)
- Cyclic de-hypoxanthine futalosine <=> 1,4-Dihydroxy-6-naphthoate + UNKNOWN (rxn20984)
- Hygrine <=> UNKNOWN (rxn24721)
- Pseudotropine <=> UNKNOWN (rxn24724)
- NADH + O2 + H+ + FMNH2 <=> NAD + D-Erythrose4-phosphate + Dimethylbenzimidazole + UNKNOWN (rxn25134, EC 1.14.99.40)
- Selenophosphate + tRNA-Containing-5MeAminoMe-2-ThioU <=> Mnm5Se2U-containing-tRNAs + UNKNOWN (rxn26010)
- 8-Hydroxygeraniol <=> UNKNOWN (rxn28395)
- 11a-hydroxytetracycline-6,12-hemiketal <=> UNKNOWN (rxn40773)
- O2 + Pterin <=> UNKNOWN + CPD-19402 (rxn43151, EC 1.17.3.1)
- 5-(4-hydroxy-3-methoxyphenyl)-4-(hydroxymethyl)oxolane-3-carboxylate <=> Vanillin + UNKNOWN (rxn44119)
- 4-hydroxy-4-(4-hydroxy-3-methoxyphenyl)-tetrahydrofuro[3,4-c]furan-1-one <=> Vanillin + UNKNOWN (rxn46400)
- NADPH + Butachlor <=> NADP + H+ + Phthalate + BHT + UNKNOWN (rxn47507)
Consumed in:
- Chorismate + Inosine + UNKNOWN <=> Futalosine (rxn20983)
- Adenosine + Chorismate + UNKNOWN <=> 6-amino-6-deoxyfutalosine (rxn22790)
- UNKNOWN <=> Tropinone (rxn24722)
- UNKNOWN <=> Calystegin A3 (rxn24725)
- UNKNOWN <=> Indole-3-carbaldehyde (rxn26516, EC 1.14.14.-)
- UNKNOWN <=> Deoxyloganin (rxn28396)